One subsystem of Corynebacterium tuberculostearicum strain DSM 44922 (BioModels MODEL2407310001), a genome-scale metabolic model of Corynebacterium tuberculostearicum: 16 reactions and 20 genes.
The model assigns no subsystems; reactions are grouped by the KEGG pathway of their KEGG reaction, so a group may be only a fragment of its pathway.

- 2 Hydrogen peroxide -> 2 H2O + O2 in the cytosol. Catalase (EC 1.11.1.21, 1.11.1.6), encoded by WP_005327112.1. Rhea 20309, 20310; KEGG R00009; MetaNetX MNXR96455.
- Formyl-CoA(4-) + H2O -> CoA + Formate + H+ in the cytosol. Formyl coa hydrolase (EC 3.1.2.10), encoded by WP_179386581.1. Rhea 19741, 19742; KEGG R00521; MetaNetX MNXR99473.
- Formate + NAD+ -> CO2 + NADH in the cytosol. Formate dehydrogenase (EC 1.2.1.2), encoded by I6I74_RS07200 or (WP_179386304.1 and WP_179386305.1). Rhea 15985, 15986; KEGG R00519; MetaNetX MNXR99475.
- Formamide + H2O -> Formate + Ammonium in the cytosol. FORAMD (EC 3.5.1.49), encoded by pdxY. Rhea 21948, 21949; KEGG R00524; MetaNetX MNXR99615.
- L-Serine + 5,6,7,8-Tetrahydrofolate <-> Glycine + H2O + 5,10-Methylenetetrahydrofolate in the cytosol. Glycine hydroxymethyltransferase, reversible (EC 2.1.2.1), encoded by WP_179386286.1. Rhea 15481, 15482; KEGG R00945; MetaNetX MNXR100142.
- Glycine + NAD+ + 5,6,7,8-Tetrahydrofolate -> CO2 + 5,10-Methylenetetrahydrofolate + NADH + Ammonium in the cytosol. Glycine Cleavage System (EC 1.4.4.2, 1.8.1.4, 2.1.2.10), encoded by WP_179386743.1 or WP_179386744.1 or WP_179386745.1 or (WP_179386743.1 and WP_179386745.1). Rhea 27758, 27759; KEGG R01221; MetaNetX MNXR100330.
- ATP + L-Glutamate + Ammonium -> ADP + L-Glutamine + H+ + Phosphate in the cytosol. Glutamine synthetase (EC 6.3.1.2), encoded by WP_150850861.1 or WP_179386748.1. Rhea 16169, 16170; KEGG R00253; MetaNetX MNXR100024.
- Glyoxylate + H+ + NADH -> Glycolate + NAD+ in the cytosol. Glycolate dehydrogenase (NAD) (EC 1.1.1.26, 1.1.1.29, 1.1.1.79), encoded by WP_005327238.1. Rhea 18229, 18230; KEGG R00717; MetaNetX MNXR100331.
- Glyoxylate + H+ + NADPH -> Glycolate + NADP+ in the cytosol. Glycolate dehydrogenase (NADP) (EC 1.1.1.79), encoded by WP_179386873.1. Rhea 10992, 10993; KEGG R00465; MetaNetX MNXR100332.
- H+ + Hydroxypyruvate + NADH -> (R)-Glycerate + NAD+ in the cytosol. Hydroxypyruvate reductase (NADH) (EC 1.1.1.26, 1.1.1.29, 1.1.1.81), encoded by WP_179386873.1. Rhea 17905, 17906; KEGG R01388; MetaNetX MNXR100325.
- ATP + (R)-Glycerate -> 3-Phospho-D-glycerate + ADP + H+ in the cytosol. Glycerate kinase (EC 2.7.1.31), encoded by WP_179386676.1. Rhea 23516, 23517; KEGG R01514; MetaNetX MNXR100328.
- H+ + Hydroxypyruvate + NADPH -> (R)-Glycerate + NADP+ in the cytosol. Hydroxypyruvate reductase (NADPH) (EC 1.1.1.79, 1.1.1.81), encoded by WP_179386873.1. Rhea 18657, 18658; KEGG R01392; MetaNetX MNXR100336.
- Acetoacetyl-CoA + CoA -> 2 Acetyl-CoA in the cytosol. 3-ketoacyl-CoA thiolase (EC 2.3.1.9), no gene assigned. Rhea 21036, 21037; KEGG R00238; MetaNetX MNXR95194.
- Acetyl-CoA + H2O + Oxaloacetate -> Citrate + CoA + H+ in the cytosol. Citrate synthase (EC 2.3.3.1, 2.3.3.16, 2.3.3.3), encoded by WP_179386199.1. Rhea 16845, 16846; KEGG R00351; MetaNetX MNXR96920.
- L-Malate + NAD+ <-> H+ + NADH + Oxaloacetate in the cytosol. Malate dehydrogenase (EC 1.1.1.299, 1.1.1.37), encoded by I6I74_RS02605. Rhea 21432, 21433; KEGG R00342; MetaNetX MNXR101439.
- ATP + Bicarbonate + Propanoyl-CoA -> ADP + H+ + (S)-Methylmalonyl-CoA + Phosphate in the cytosol. Propionyl-CoA carboxylase (EC 6.4.1.3), encoded by WP_179387452.1 and WP_179387459.1 and WP_179387460.1. Rhea 23720, 23721; KEGG R01859; MetaNetX MNXR103100.

Genes: WP_005327112.1, WP_179386199.1, WP_179386581.1, I6I74_RS07200, WP_179386304.1, WP_179386305.1, pdxY, WP_179386286.1, WP_150850861.1, WP_179386748.1, WP_179386676.1, WP_179386743.1, WP_179386744.1, WP_179386745.1, WP_005327238.1, WP_179386873.1, I6I74_RS02605, WP_179387452.1, WP_179387459.1, WP_179387460.1

Subsystem: Glyoxylate and dicarboxylate metabolism